Text mining of the figure suggests these Homo sapiens genes: EGF, EGFR, PTEN

Caption: Once RAS is turned on, it recruits and activates proteins necessary for the propagation of growth factor and other receptor signals, such as RAF and PI3K.
Paper: BRAF vs RAS oncogenes: are mutations of the same pathway equal? differential signalling and therapeutic implications. Eftychia Oikonomou, et al. Oncotarget. 2014 Dec;5(23):11752-11777. PMC4322985, Figure 1
Pathway figure: BRAF vs RAS oncogenes: are mutations of the same pathway equal? differential signalling and therapeutic implications
